Relations of Homo sapiens PIGQ in Recon X, through Pathway Commons
The pairs below are inferred automatically from reactions and complexes. Any citations are for those, not for the pair itself.

PIGQ catalyses a step that follows the step catalysed by CDIPT [PMID 2425833, 7680492, 8110188, 8193350, 8407896, 8806613 and 11 more]; GALE [PMID 7680492, 8193350, 8407896, 8806613, 9325057, 9463366 and 5 more]; PLD2 [PMID 3135804, 7680492, 8193350, 8407896, 8806613, 9325057 and 6 more]; SLC35D2 [PMID 7680492, 8193350, 8407896, 8806613, 9325057, 9463366 and 7 more]; UAP1 [PMID 7680492, 8025165, 8193350, 8407896, 8806613, 8900170 and 11 more]; UAP1L1 [PMID 7680492, 8193350, 8407896, 8806613, 9325057, 9463366 and 6 more].
PIGQ catalyses a step that precedes the step catalysed by CMPK1 [PMID 7680492, 8193350, 8407896, 8806613, 9325057, 9463366 and 7 more]; NME1 [PMID 7680492, 8193350, 8407896, 8806613, 9325057, 9463366 and 6 more]; NME2 [PMID 7680492, 8193350, 8407896, 8806613, 9325057, 9463366 and 6 more]; NME3 [PMID 7680492, 8193350, 8407896, 8806613, 9325057, 9463366 and 5 more]; NME6 [PMID 7680492, 8193350, 8407896, 8806613, 9325057, 9463366 and 5 more]; PIGL [PMID 7680492, 8193350, 8407896, 8806613, 8900170, 9325057 and 11 more]; RRM1 [PMID 7680492, 8193350, 8407896, 8806613, 9325057, 9463366 and 7 more]; RRM2 [PMID 7680492, 8193350, 8407896, 8806613, 9325057, 9463366 and 7 more]; SI [PMID 7680492, 8193350, 8407896, 8806613, 9325057, 9463366 and 6 more].
PIGQ controls consumption of 1-phosphatidyl-1D-myo-inositol(1-) [PMID 7680492, 8193350, 8407896, 8806613, 8900170, 9325057 and 8 more]; UDP-N-acetyl-alpha-D-glucosamine(2-) [PMID 7680492, 8193350, 8407896, 8806613, 8900170, 9325057 and 8 more].
PIGQ controls production of 6-(N-acetyl-alpha-D-glucosaminyl)-1-phosphatidyl-1D-myo-inositol(1-) [PMID 7680492, 8193350, 8407896, 8806613, 8900170, 9325057 and 8 more]; UDP(3-) [PMID 7680492, 8193350, 8407896, 8806613, 8900170, 9325057 and 8 more].
PIGQ is in a complex with DPM2 [PMID 10944123, 14681455, 16162815, 32156170]; PIGA [PMID 9463366, 10944123, 14681455, 16162815, 32156170]; PIGC [PMID 9463366, 10944123, 14681455, 16162815, 32156170]; PIGH [PMID 9463366, 10944123, 14681455, 16162815, 32156170]; PIGP [PMID 10944123, 14681455, 16162815, 32156170].